Tolterodine
KEGG drug group DG00480

## Class
- Neuropsychiatric agent
- DG01491  Muscarinic cholinergic receptor antagonist
- Metabolizing enzyme substrate
- DG01644  CYP2D6 substrate
- DG01633  CYP3A/CYP3A4 substrate
- DG02913  CYP3A4 substrate

## Members
- D00646  Tolterodine (USAN/INN)
- D01148  Tolterodine tartrate (JAN/USP)  <US>

## Comment
- ATC code: G04BD07
